Organism: Corynebacterium urealyticum (strain ATCC 43042 / DSM 7109)

Sub-pathway: L-leucine from 3-methyl-2-oxobutanoate
Step 3 of 4: 3-isopropylmalate dehydrogenase, gene leuB (cu0764), UniProt B1VG35, EC 1.1.1.85
  (2R,3S)-3-isopropylmalate + NAD(+) = 4-methyl-2-oxopentanoate + CO2 + NADH [RHEA:32271]
  Cofactors: Mg(2+), Mn(2+)
  Location: Cytoplasm
  Function: Catalyzes the oxidation of 3-carboxy-2-hydroxy-4-methylpentanoate (3-isopropylmalate) to 3-carboxy-4-methyl-2-oxopentanoate. The product decarboxylates to 4-methyl-2 oxopentanoate.
  Evidence for the pathway: by sequence model

Pathway: L-leucine biosynthesis (amino-acid biosynthesis) in Corynebacterium urealyticum (strain ATCC 43042 / DSM 7109).
